(GlcA)2(GlcNAc)2(S)2 (cpd21730) in ModelSEED biochemistry

KEGG G13038

Formed in:
- Acetyl-CoA + (GlcA)2(GlcN)1(GlcNAc)1(S)2 <=> CoA + (GlcA)2(GlcNAc)2(S)2 (rxn31535, EC 2.3.1.78)
Consumed in:
- H2O + (GlcA)2(GlcNAc)2(S)2 <=> N-Acetyl-D-glucosamine + (GlcA)2(GlcNAc)1(S)2 (rxn31536)